Glycolysis/Gluconeogenesis in Synechococcus elongatus PCC 7942
Subsystem of iJB785, a genome-scale metabolic model of Synechococcus elongatus PCC 7942. It holds 15 reactions and 19 genes.

1. Phosphoglucomutase, EC 5.4.2.2, 5.4.2.8, 5.4.2.5
   D-Glucose 1-phosphate ⇌ D-Glucose 6-phosphate  (cytosol)
   Genes: SYNPCC7942_RS00790

2. Glucose-6-phosphate isomerase, EC 5.3.1.9
   D-Glucose 6-phosphate ⇌ D-Fructose 6-phosphate  (cytosol)
   Genes: pgi

3. Phosphofructokinase, EC 2.7.1.11
   ATP + D-Fructose 6-phosphate → ADP + D-Fructose 1,6-bisphosphate + H+  (cytosol)
   Genes: SYNPCC7942_RS03035

4. Fructose-bisphosphate aldolase, EC 4.1.2.13
   D-Fructose 1,6-bisphosphate ⇌ Dihydroxyacetone phosphate + Glyceraldehyde 3-phosphate  (cytosol)
   Genes: SYNPCC7942_RS07385

5. Triose-phosphate isomerase, EC 5.3.1.1
   Dihydroxyacetone phosphate ⇌ Glyceraldehyde 3-phosphate  (cytosol)
   Genes: SYNPCC7942_RS06460

6. Glyceraldehyde-3-phosphate dehydrogenase, EC 1.2.1.12, 1.2.1.59
   Glyceraldehyde 3-phosphate + NAD+ + Phosphate → 3-Phospho-D-glyceroyl phosphate + H+ + NADH  (cytosol)
   Genes: SYNPCC7942_RS01250 or SYNPCC7942_RS09840

7. Phosphoglycerate kinase, EC 2.7.2.3
   3-Phospho-D-glycerate + ATP ⇌ 3-Phospho-D-glyceroyl phosphate + ADP  (cytosol)
   Genes: SYNPCC7942_RS05720

8. Glyceraldehyde-3-phosphate dehydrogenase (NAD(P)+) (phosphorylating), EC 1.2.1.13, 1.2.1.59
   3-Phospho-D-glyceroyl phosphate + H+ + NADPH → Glyceraldehyde 3-phosphate + NADP+ + Phosphate  (cytosol)
   Genes: SYNPCC7942_RS08865

9. Fructose-bisphosphatase, EC 3.1.3.11
   D-Fructose 1,6-bisphosphate + H2O → D-Fructose 6-phosphate + Phosphate  (cytosol)
   Genes: SYNPCC7942_RS02565 or SYNPCC7942_RS11870

10. Hexokinase (D-fructose:ATP), EC 2.7.1.1, 2.7.1.4
   ATP + D-Fructose → ADP + D-Fructose 6-phosphate + H+  (cytosol)
   Genes: SYNPCC7942_RS00585

11. Alcohol dehydrogenase (glycerol/NADPH utilizing)
   D-Glyceraldehyde + H2O + NADP+ ⇌ (R)-Glycerate + 2 H+ + NADPH  (cytosol)
   Genes: SYNPCC7942_RS02490

12. Enolase, EC 4.2.1.11
   D-Glycerate 2-phosphate ⇌ H2O + Phosphoenolpyruvate  (cytosol)
   Genes: SYNPCC7942_RS03280

13. Phosphoglycerate mutase, EC 5.4.2.1, 5.4.2.11, 5.4.2.12
   D-Glycerate 2-phosphate ⇌ 3-Phospho-D-glycerate  (cytosol)
   Genes: SYNPCC7942_RS02390 or SYNPCC7942_RS10535

14. Hexokinase (D-glucose:ATP), EC 2.7.1.1, 2.7.1.2
   ATP + D-Glucose → ADP + D-Glucose 6-phosphate + H+  (cytosol)
   Genes: SYNPCC7942_RS01125

15. Alcohol dehydrogenase (glycerol), EC 1.1.1.72, 1.1.1.21
   D-Glyceraldehyde + H+ + NADH ⇌ Glycerol + NAD+  (cytosol)
   Genes: SYNPCC7942_RS11615 or SYNPCC7942_RS08430

Genes: SYNPCC7942_RS05720, pgi, SYNPCC7942_RS00790, SYNPCC7942_RS00585, SYNPCC7942_RS07385, SYNPCC7942_RS08865, SYNPCC7942_RS02565, SYNPCC7942_RS11870, SYNPCC7942_RS02490, SYNPCC7942_RS03280, SYNPCC7942_RS02390, SYNPCC7942_RS10535, SYNPCC7942_RS01125, SYNPCC7942_RS03035, SYNPCC7942_RS06460, SYNPCC7942_RS01250, SYNPCC7942_RS09840, SYNPCC7942_RS11615, SYNPCC7942_RS08430